# MRN complex

Organism: Homo sapiens
Source: CORUM
Cell line: Raji cells
Purification: affinity chromatography technology
Reference: PMID 9705271

The MRN complex possesses manganese-dependent single-stranded DNA endonuclease and 3' to 5' exonuclease activities, important for recombination, repair, and genomic stability. Purification of this complex has been also described in PMID: 10612394, 10346816, 12917393, 16163361, 9590181 and 15039997.

Subunits (3):
- RAD50 (RAD50 double strand break repair protein): DNA repair protein RAD50
- NBN (nibrin): Nibrin
- MRE11 (MRE11 double strand break repair nuclease): Double-strand break repair protein MRE11

Synonyms: RAD50-MRE11-p95 complex; MRE11A-NBN-RAD50 complex; MRE11-RAD50-NBN complex; MRE11A-NBN-RAD50 complex
Functions: cell cycle checkpoint signaling; DNA binding; endonuclease activity; exonuclease activity; nucleus; DNA repair; DNA catabolic process; DNA damage response
Disease: Rad50-MRE11-p95 protein complex is involved in Nijmegen breakage syndrome. (PMID: 10612394)
